Reaction: H2O + Asp-Pro-4-Nitroanilide <-> 4-Nitroaniline + Asp-Pro (SABIO-RK)

Homo sapiens: dipeptidyl-peptidase IV (EC 3.4.14.5), DPP8 (Q6V1X1). Source: Purification and characterization of human prolyl dipeptidase DPP8 in Sf9 insect cells (PMID 15039077).
  Asp-Pro-4-Nitroanilide + H2O => Asp-Pro + 4-Nitroaniline; tissue liver; rate law Michaelis-Menten; recombinant; pH 7.5, 25 °C; concentration(unknown compound) 1e-08 M, kcat/Km(Asp-Pro-4-Nitroanilide) 800 M^-1 s^-1, kcat 1.6 s^-1, concentration(Asp-Pro-4-Nitroanilide) 0.001 to 0.01 M, Km(Asp-Pro-4-Nitroanilide) 0.00205 M